microRNA: hsa-let-7f-2-3p
Species: Homo sapiens
Database: miRTarBase
Content: experimentally tested microRNA to target interactions; genes are those of the organism named

Repressed targets with strong evidence (1):
- XPO1 (exportin 1): Luciferase reporter assay, Western blotting, Immunofluorescence, qRT-PCR (site UUCUUAUGUGUUUUUUGUAUAAG); PMID 31570982

Weak evidence from CLASH, PMID 23622248 (2):
- PBDC1 (polysaccharide biosynthesis domain containing 1)
- PMAIP1 (phorbol-12-myristate-13-acetate-induced protein 1)

Weak evidence from HITS-CLIP, PMID 19536157 (1):
- C1orf52 (chromosome 1 open reading frame 52)

Weak evidence from HITS-CLIP, PMID 23313552 (5):
- BACH1 (BTB domain and CNC homolog 1)
- ZBTB7A (zinc finger and BTB domain containing 7A)
- COPB2 (coat protein complex I subunit beta 2)
- ALDH1A3 (aldehyde dehydrogenase 1 family member A3)
- LDLR (low density lipoprotein receptor)

Weak evidence from HITS-CLIP, PMID 23706177 (2):
- DIP2A (DIP2 acetate--CoA ligase A)
- RS1 (retinoschisin 1)

Weak evidence from HITS-CLIP, PMID 23824327 (17):
AFAP1 BRPF3 CASD1 CD99 DUSP6 GPRIN3 IRS1 MSH6 PAPOLG PCK1 PHKA1 POLA2 PURA RUVBL2 STX7 USF3 ZNF585A

Weak evidence from HITS-CLIP, PMID 27418678 (2):
- LANCL3 (LanC like family member 3)
- PGK1 (phosphoglycerate kinase 1)

Weak evidence from PAR-CLIP, HITS-CLIP, PMID 21572407 (1):
GABRG1

Weak evidence from PAR-CLIP, PMID 20371350 (12):
MDM2, RNF11, PGGT1B, MOB4, DLX2, KANSL1L, WNK1, RPS16, PANK3, MRPL35, SET, HSPE1-MOB4

Weak evidence from PAR-CLIP, PMID 21572407 (17):
NCOA7 KCNK10 DSG2 GOLGA7 TGFBR2 RAB39B GSK3B ZNF136 ZNF264 MBNL1 PCTP NR2F2 AASDHPPT CDKN1B RBM12B IRF2BP2 ATXN1L

Weak evidence from PAR-CLIP, PMID 22012620 (8):
- BTG1 (BTG anti-proliferation factor 1)
- RORA (RAR related orphan receptor A)
- PPIL3 (peptidylprolyl isomerase like 3)
- TP53INP1 (tumor protein p53 inducible nuclear protein 1)
- USP1 (ubiquitin specific peptidase 1)
- HOXA9 (homeobox A9)
- DCAF12L2 (DDB1 and CUL4 associated factor 12 like 2)
- ZNF256 (zinc finger protein 256)

Weak evidence from PAR-CLIP, PMID 22100165 (1):
- HAT1 (histone acetyltransferase 1)

Weak evidence from PAR-CLIP, PMID 23446348 (16):
SENP1, IKBKE-AS1, ZNF608, TBK1, KLHL15, TSPAN2, LCOR, ARID1B, MYADM, E2F8, PCMTD1, CREB1, NRBF2, CERT1, BRMS1L, GRIK3

Weak evidence from PAR-CLIP, PMID 23592263 (11):
MAX, KIF13A, SESN3, MAP2K4, ARAP2, SHOC2, SF3B3, MTFR1, ZFX, SRI, EML4

Weak evidence from PAR-CLIP, PMID 26701625 (2):
FOXJ2 HNRNPU

Weak evidence from PAR-CLIP, PMID 27292025 (2):
MTURN, SMAD2
